MetaCyc pathway class: Xylan Degradation

ModelSEED biochemistry holds 5 reactions in this class.

Broader classes: Polysaccharide Degradation; Polymeric Compound Degradation; Glycan Pathways; Carbohydrate Degradation; Degradation/Utilization/Assimilation

Pathways whose reactions all fall in this class (2):
- (1,3)-β-D-xylan degradation (3 reactions)
- (1,4)-β-D-xylan degradation (2 reactions)